CCDC144CP (Homo sapiens): relations recorded in Comparative Toxicogenomics Database

CCDC144CP is affected by acrylamide [PMID 32763439]; benzo[a]pyrene [PMID 27901495]; methotrexate [PMID 24449571]; valproic acid [PMID 29154799].